Reaction catalysed:
- an N-acyl-aromatic L-alpha-amino acid + H2O = an aromatic L-alpha-amino acid + a carboxylate
- an N-acetyl-L-cysteine-S-conjugate + H2O = an S-substituted L-cysteine + acetate
Rhea reactions: an N-acetyl-L-cysteine-S-conjugate + H2O = an S-substituted L-cysteine + acetate (RHEA:36855); an N-acyl-aromatic L-alpha-amino acid + H2O = an aromatic L-alpha-amino acid + a carboxylate (RHEA:54184)
Cofactors recorded on its proteins: Zn(2+) (13), Co(2+) (3)
Pathways recorded on its proteins:
- Amino-acid metabolism (7)
- Lipid metabolism; fatty acid metabolism (7)
- Energy metabolism; electron transfer (6)
- Energy metabolism (1)

Swiss-Prot proteins (14 in 8 organisms):
- Bos taurus (Bovine): PM20D1 (Q2T9M7)
- Danio rerio (Zebrafish) (Brachydanio rerio): acy3.1 (Q6DHI0), acy3.2 (Q6DHQ3), pm20d1.1 (Q32LT9), pm20d1.2 (Q08BB2)
- Gallus gallus (Chicken): PM20D1 (Q5ZL18)
- Homo sapiens (Human): ACY3 (Q96HD9), PM20D1 (Q6GTS8)
- Mus musculus (Mouse): Acy3 (Q91XE4), Pm20d1 (Q8C165)
- Rattus norvegicus (Rat): Acy3 (Q5M876)
- Xenopus laevis (African clawed frog): acy3 (A0JMS7)
- Xenopus tropicalis (Western clawed frog) (Silurana tropicalis): acy3 (Q5BJ91), pm20d1 (Q08BT9)

This is EC 3.5.1.114, N-acyl-aromatic-L-amino acid amidohydrolase.
Other names: aminoacylase 3; aminoacylase III
Class: Hydrolases (EC 3.-.-.-) > Acting on carbon-nitrogen bonds, other than peptide bonds (EC 3.5.-.-) > In linear amides (EC 3.5.1.-)
Comments:
- This enzyme is found in animals and is involved in the hydrolysis of N-acylated or N-acetylated amino acids (except L-aspartate).
- It preferentially deacetylates N(alpha)-acetylated aromatic amino acids and mercapturic acids (S-conjugates of N-acetyl-L-cysteine) that are usually not deacetylated by EC 3.5.1.14.
- Some bacterial aminoacylases demonstrate substrate specificity for both EC 3.5.1.14 and EC 3.5.1.114. cf. EC 3.5.1.14 and EC 3.5.1.15.
